Simplified steps of Okazaki fragment maturation during DNA lagging strand synthesis (for further details see refs
Links between replication and recombination in Saccharomyces cerevisiae: A hypersensitive requirement for homologous recombination in the absence of Rad27 activity. Hélène Debrauwère, et al. Proc Natl Acad Sci U S A. 2001 Jul 17;98(15):8263-8269. PMC37430, Figure 1

Simplified steps of Okazaki fragment maturation during DNA lagging strand synthesis (for further details see refs. –). In rad27Δ cells, unprocessed replication intermediates could be resolved either by using an alternative process involving Dna2, Exo1, RNase H(35), and Polδ activities or by the Rad52 recombinational repair pathway.

Possible Homo sapiens genes, matched automatically to the figure's text: DNA2, EXO1, RAD52
